Tetrahydrofolate interconversion in Francisella tularensis subsp. mediasiatica (strain FSC147)

Class: One-carbon metabolism

Member: Bifunctional protein FolD, gene folD (FTM_0480), UniProt B2SF67, EC 1.5.1.5, 3.5.4.9
  (6R)-5,10-methylene-5,6,7,8-tetrahydrofolate + NADP(+) = (6R)-5,10-methenyltetrahydrofolate + NADPH [RHEA:22812]
  (6R)-5,10-methenyltetrahydrofolate + H2O = (6R)-10-formyltetrahydrofolate + H(+) [RHEA:23700]
  Function: Catalyzes the oxidation of 5,10-methylenetetrahydrofolate to 5,10-methenyltetrahydrofolate and then the hydrolysis of 5,10-methenyltetrahydrofolate to 10-formyltetrahydrofolate.
  Evidence for the pathway: by sequence model
Member: Serine hydroxymethyltransferase, gene glyA (FTM_0860), UniProt B2SGE5, EC 2.1.2.1
  (6R)-5,10-methylene-5,6,7,8-tetrahydrofolate + glycine + H2O = (6S)-5,6,7,8-tetrahydrofolate + L-serine [RHEA:15481]
  Cofactors: pyridoxal 5'-phosphate
  Location: Cytoplasm
  Evidence for the pathway: by sequence model
